Cofilin-actin-CAP1 complex

Organism: Homo sapiens

Subunits:
Actin, cytoplasmic 1 (ACTB, UniProt P60709). Actins are highly conserved proteins that are involved in various types of cell motility and are ubiquitously expressed in all eukaryotic cells.
Adenylyl cyclase-associated protein 1 (CAP1, UniProt Q01518). Directly regulates filament dynamics and has been implicated in a number of complex developmental and morphological processes, including mRNA localization and the establishment of cell polarity.
Cofilin-1 (CFL1, UniProt P23528). Binds to F-actin and exhibits pH-sensitive F-actin depolymerizing activity. Regulates actin cytoskeleton dynamics. Important for normal progress through mitosis and normal cytokinesis. Plays a role in the regulation of cell morphology and cytoskeletal organization. Required for the up-regulation of atypical chemokine receptor ACKR2 from endosomal compartment to cell membrane, increasing its efficiency in chemokine uptake and degradation.

Regulation:
LIM domain kinase 1 activates (+) Cofilin-actin-CAP1 complex